Cerebrosterol (cpd09461) in ModelSEED biochemistry

formula C27H46O2, charge 0, mass 402.0; SMILES CC(C)[C@@H](O)CC[C@@H](C)[C@H]1CC[C@H]2[C@@H]3CC=C4C[C@@H](O)CC[C@]4(C)[C@H]3CC[C@]12C; InChIKey IOWMKBFJCNLRTC-XWXSNNQWSA-N

Synonyms: (24S)-24-hydroxycholesterol; (24S)-24-Hydroxycholesterol; (24S)-cholest-5-ene-3beta,24-diol; (24S)-hydroxycholesterol; (3beta,24S)-cholest-5-ene-3,24-diol; 24(S)-hydroxycholesterol; 24-Hydroxycholesterol; 24S-OHC

KEGG C13550; MetaCyc CPD-7239; ChEBI 34310; BiGG xol24oh

Formed in:
- NADPH + O2 + H+ + Cholesterol => H2O + NADP + Cerebrosterol (rxn04986, EC 1.14.13.98)
- O2 + Cholesterol + Reduced flavin <=> H2O + H+ + Cerebrosterol + Flavin (rxn41092, EC 1.14.14.25)
- O2 + Cholesterol + reduced [NADPH--hemoprotein reductase] <=> H2O + H+ + Cerebrosterol + oxidized [NADPH--hemoprotein reductase] (rxn49500)
Consumed in:
- NADPH + O2 + H+ + Cerebrosterol => H2O + NADP + (24S)-Cholest-5-ene-3beta,7alpha,24-triol (rxn04987, EC 1.14.13.99)
- O2 + Cerebrosterol + Reduced flavin <=> H2O + H+ + (24S)-Cholest-5-ene-3beta,7alpha,24-triol + Flavin (rxn44422, EC 1.14.14.26)
- Cerebrosterol + CPD-17523 <=> 1-Palmitoylglycerophosphocholine + (24S)-24-hydroxycholesterol ester (rxn51681)
- Cerebrosterol + 1-16:0-2-18:2-phosphatidylcholine <=> 1-Palmitoylglycerophosphocholine + (24S)-hydroxycholesterol 3-linoleoate (rxn51683)
- O2 + Cerebrosterol + reduced [NADPH--hemoprotein reductase] <=> H2O + H+ + (24S)-Cholest-5-ene-3beta,7alpha,24-triol + oxidized [NADPH--hemoprotein reductase] (rxn52218)
- O2 + Cerebrosterol + reduced [NADPH--hemoprotein reductase] <=> H2O + H+ + 24S,25-dihydroxycholesterol + oxidized [NADPH--hemoprotein reductase] (rxn52271)
- O2 + Cerebrosterol + reduced [NADPH--hemoprotein reductase] <=> H2O + H+ + (24S,25R)-24,26-dihydroxycholesterol + oxidized [NADPH--hemoprotein reductase] (rxn52272)
- 3-phosphoadenylylsulfate + Cerebrosterol <=> Adenosine 3-5-bisphosphate + H+ + (24S)-hydroxycholesterol 24-sulfate (rxn53304)
- 3-phosphoadenylylsulfate + Cerebrosterol <=> Adenosine 3-5-bisphosphate + H+ + (24S)-hydroxycholesterol 3-sulfate (rxn53305)